A biosynthetic gene cluster
Organism: Streptomyces arginensis (NCBI taxon 1295550)
Biosynthetic class: other
Locus: KC181124.1
Annotation: completeness unknown, quality questionable.

Genes, in cluster order
- AGG35686.1: hypothetical protein
- AGG35687.1: transcriptional regulator, XRE family. predicted role: other
- AGG35688.1: putative azaleucine resistance protein AzlC
- AGG35689.1: hypothetical protein
- AGG35690.1: hypothetical protein
- AGG35691.1: putative efflux protein. predicted role: transport
- AGG35692.1: hypothetical protein
- AGG35693.1: LuxR family transcriptional regulator
- AGG35694.1: putative nucleoside 2-deoxyribosyltransferase
- AGG35695.1: cytosylglucuronic acid synthase
- AGG35696.1: hypothetical protein Radical SAM. predicted role: biosynthetic, additional; domains PF04055
- AGG35697.1: hypothetical protein
- AGG35698.1: putative cytosinine synthase. predicted role: biosynthetic, additional; domains DegT_DnrJ_EryC1
- AGG35699.1: major facilitator superfamily MFS_1
- AGG35700.1: putative ligase. predicted role: biosynthetic, additional; domains ATP-grasp
- AGG35701.1: hypothetical protein
- AGG35702.1: putative leucyldemethylblasticidin S guanidino methyltransferase
- AGG35703.1: aminotransferase, class I and II. predicted role: biosynthetic, additional; domain order Aminotran_1_2
- AGG35704.1: methyltransferase
- AGG35705.1: conserved hypothetical protein
- AGG35706.1: conserved hypothetical protein
- AGG35707.1: hypothetical protein
- AGG35708.1: two-component system response regulator. predicted role: regulatory
- AGG35709.1: arginyl tRNA synthetase
- AGG35710.1: diaminopimelate decarboxylase. predicted role: biosynthetic, additional; domains Orn_Arg_deC_N, Orn_DAP_Arg_deC
- AGG35711.1: homoserine dehydrogenase
- AGG35712.1: threonine synthase. predicted role: biosynthetic, additional; domains PALP
- AGG35713.1: homoserine kinase
- AGG35714.1: hypothetical protein

References: PMID 24907335

This cluster makes arginomycin (MIBiG BGC0000883).

Compounds
- arginomycin: C18H28N8O5, 436.2183 Da; SMILES CC(CCN(C)C(=N)N)C(C(=O)NC1C=CC(OC1C(=O)O)N2C=CC(=NC2=O)N)N; bioactivity: antibacterial, antifungal; database ids pubchem:129552